Pathway figure: Relative contents of sulfur metabolites estimated by the sulfur index analysis and predicted sulfur metabolic pathway
Paper: Sulfur assimilation using gaseous carbonyl sulfide by the soil fungus Trichoderma harzianum. Ryuka Iizuka, et al. Appl Environ Microbiol. 2024 Feb;90(2). PMC10880591, F3

Caption: Relative contents of sulfur metabolites estimated by the sulfur index analysis and predicted sulfur metabolic pathway. The contents of thiol metabolites in strain THIF08 cultured with COS or sulfate as a sole sulfur source were expressed as relative amounts by the peak area in the mass spectrometry monitoring the m/z transition of the derivatives, and the values were normalized to those amounts of ergosterol. Data are means ± s.e.m. of three biological replicates for relative contents of cysteine, cystathionine, S-adenosylmethionine, S-adenosylhomocysteine (SAH), 5-glutamylcysteine, glutathione, glutathione disulfide (GSSG), glutathione persulfide (GS-SH), a persulfide form of glutathione disulfide (GS-S-SH), GS-SS-SG, and ergothioneine are shown. Statistical significance was calculated using a two-tailed Student’s t-test if the F-test was P > 0.05 or a two-tailed Welch’s t-test if the F-test was P < 0.05. *P < 0.05 and **P < 0.01
